Transport reactions in Azotobacter vinelandii (part 3 of 8)
Subsystem of Tec-Campos2020 - Azotobacter vinelandii DJ metabolism (BioModels MODEL2204190001), a genome-scale metabolic model of Azotobacter vinelandii. It holds 802 reactions and 449 genes.

197. L-threonine transport via diffusion (extracellular to periplasm) (THRtex)
   L-Threonine [extracellular space] <=> L-Threonine [periplasm]
   Genes: Avin_09190 or Avin_16650 or Avin_22010 or Avin_26940 or Avin_27200 or Avin_33610 or Avin_41140 or Avin_50210 or Avin_50270 or Avin_51360 or Avin_10930 or Avin_51430 or Avin_51630

198. L-threonine transport via ABC system (periplasm) (THRabcpp)
   ATP [cytosol] + L-Threonine [periplasm] + H2O [cytosol] => H+ [cytosol] + L-Threonine [cytosol] + ADP [cytosol] + Phosphate [cytosol]
   Genes: Avin_19630 or (Avin_26110 and Avin_19620) or (Avin_26100 and Avin_19650) or (Avin_26140 and Avin_19640) or (Avin_26120 and Avin_19610) or Avin_26090 or Avin_43710

199. L-threonine efflux transport via proton antiport (periplasm) (THRt2pp)
   L-Threonine [cytosol] + H+ [periplasm] => H+ [cytosol] + L-Threonine [periplasm]
   Genes: Avin_10850 or Avin_29710 or Avin_38630 or Avin_39760 or Avin_46360 or Avin_48150

200. L-threonine  via sodium symport (periplasm) (THRt4pp)
   Sodium [periplasm] + L-Threonine [periplasm] => L-Threonine [cytosol] + Sodium [cytosol]
   Genes: Avin_09460 or Avin_31210 or Avin_33260

201. Thymidine transport via diffusion (extracellular to periplasm) (THMDtex)
   Thymidine [extracellular space] <=> Thymidine [periplasm]
   Genes: Avin_09190 or Avin_16650 or Avin_22010 or Avin_26940 or Avin_27200 or Avin_33610 or Avin_41140 or Avin_50210 or Avin_50270 or Avin_51360 or Avin_10930 or Avin_51430 or Avin_51630

202. Thymidine transport in via proton symport (periplasm) (THMDt2pp_copy1)
   H+ [periplasm] + Thymidine [periplasm] => H+ [cytosol] + Thymidine [cytosol]
   Genes: Avin_17440

203. D-methionine transport via diffusion (extracellular to periplasm) (METDtex)
   D-Methionine [extracellular space] <=> D-Methionine [periplasm]
   Genes: Avin_09190 or Avin_16650 or Avin_22010 or Avin_26940 or Avin_27200 or Avin_33610 or Avin_41140 or Avin_50210 or Avin_50270 or Avin_51360 or Avin_10930 or Avin_51430 or Avin_51630

204. D-methionine transport via ABC system (periplasm) (METDabcpp)
   ATP [cytosol] + H2O [cytosol] + D-Methionine [periplasm] => H+ [cytosol] + D-Methionine [cytosol] + ADP [cytosol] + Phosphate [cytosol]
   Genes: (Avin_31530 and Avin_31520) or Avin_44540

205. Mannitol transport via diffusion (extracellular to periplasm) (MNLtex)
   D-Mannitol [extracellular space] <=> D-Mannitol [periplasm]
   Genes: Avin_09190 or Avin_16650 or Avin_22010 or Avin_26940 or Avin_27200 or Avin_33610 or Avin_41140 or Avin_50210 or Avin_50270 or Avin_51360 or Avin_10930 or Avin_51430 or Avin_51630

206. Mannitol transport via PEP:Pyr PTS (periplasm) (MNLptspp)
   Phosphoenolpyruvate [cytosol] + D-Mannitol [periplasm] => D-Mannitol 1-phosphate [cytosol] + Pyruvate [cytosol]
   Genes: Avin_12750 and Avin_12190 and Avin_12210 and Avin_12770

207. Sodium transport via diffusion (extracellular to periplasm) (NAtex)
   Sodium [extracellular space] <=> Sodium [periplasm]
   Genes: Avin_09190 or Avin_16650 or Avin_22010 or Avin_26940 or Avin_27200 or Avin_33610 or Avin_41140 or Avin_50210 or Avin_50270 or Avin_51360 or Avin_10930 or Avin_51430 or Avin_51630

208. Nicotinic acid transport via diffusion (extracellular to periplasm) (NACtex)
   Nicotinate [extracellular space] <=> Nicotinate [periplasm]
   Genes: Avin_09190 or Avin_16650 or Avin_22010 or Avin_26940 or Avin_27200 or Avin_33610 or Avin_41140 or Avin_50210 or Avin_50270 or Avin_51360 or Avin_10930 or Avin_51430 or Avin_51630

209. Nicotinic acid uptake (periplasm) (NACtpp)
   Nicotinate [periplasm] => Nicotinate [cytosol]

210. Ammonia transport via diffusion (extracellular to periplasm) (NH4tex)
   Ammonium [extracellular space] <=> Ammonium [periplasm]
   Genes: Avin_09190 or Avin_16650 or Avin_22010 or Avin_26940 or Avin_27200 or Avin_33610 or Avin_41140 or Avin_50210 or Avin_50270 or Avin_51360 or Avin_10930 or Avin_51430 or Avin_51630

211. Butyrate transport via diffusion (extracellular to periplasm) (BUTtex)
   Butyrate (n-C4:0) [extracellular space] <=> Butyrate (n-C4:0) [periplasm]
   Genes: Avin_09190 or Avin_16650 or Avin_22010 or Avin_26940 or Avin_27200 or Avin_33610 or Avin_41140 or Avin_50210 or Avin_50270 or Avin_51360 or Avin_10930 or Avin_51430 or Avin_51630

212. Butyrate transport via proton symport, reversible (periplasm) (BUTt2rpp)
   H+ [periplasm] + Butyrate (n-C4:0) [periplasm] <=> H+ [cytosol] + Butyrate (n-C4:0) [cytosol]
   Genes: Avin_33780

213. Butyrate transport via sodium symport (periplasm) (BUTt4pp)
   Sodium [periplasm] + Butyrate (n-C4:0) [periplasm] => Butyrate (n-C4:0) [cytosol] + Sodium [cytosol]
   Genes: Avin_35030

214. Choline transport via diffusion (extracellular to periplasm) (CHLtex)
   Choline [extracellular space] <=> Choline [periplasm]
   Genes: Avin_09190 or Avin_16650 or Avin_22010 or Avin_26940 or Avin_27200 or Avin_33610 or Avin_41140 or Avin_50210 or Avin_50270 or Avin_51360 or Avin_10930 or Avin_51430 or Avin_51630

215. Choline transport via ABC system (periplasm) (CHLabcpp)
   ATP [cytosol] + Choline [periplasm] + H2O [cytosol] => H+ [cytosol] + Choline [cytosol] + ADP [cytosol] + Phosphate [cytosol]

216. Choline transport via proton antiport (periplasm) (CHLt3pp)
   H+ [periplasm] + Choline [cytosol] => H+ [cytosol] + Choline [periplasm]
   Genes: Avin_24430 or Avin_29670

217. CO2 transport via diffusion (extracellular to periplasm) (CO2tex)
   CO2 [extracellular space] <=> CO2 [periplasm]
   Genes: Avin_09190 or Avin_16650 or Avin_22010 or Avin_26940 or Avin_27200 or Avin_33610 or Avin_41140 or Avin_50210 or Avin_50270 or Avin_51360 or Avin_10930 or Avin_51430 or Avin_51630

218. L-carnitine transport via diffusion (extracellular to periplasm) (CRNtex)
   L-Carnitine [extracellular space] <=> L-Carnitine [periplasm]
   Genes: Avin_09190 or Avin_16650 or Avin_22010 or Avin_26940 or Avin_27200 or Avin_33610 or Avin_41140 or Avin_50210 or Avin_50270 or Avin_51360 or Avin_10930 or Avin_51430 or Avin_51630

219. Carnitine/butyrobetaine antiporter (periplasm) (CRNt7pp)
   Gamma-butyrobetaine [cytosol] + L-Carnitine [periplasm] => Gamma-butyrobetaine [periplasm] + L-Carnitine [cytosol]

220. L-carnitine outward transport (H+ antiport) (CRNt2rpp)
   H+ [periplasm] + L-Carnitine [periplasm] <=> H+ [cytosol] + L-Carnitine [cytosol]
   Genes: Avin_24920

221. L-carnitine/D-carnitine antiporter (periplasm) (CRNt8pp)
   L-Carnitine [periplasm] + D-Carnitine [cytosol] => D-Carnitine [periplasm] + L-Carnitine [cytosol]

222. D-carnitine outward transport (H+ antiport) (CRNDt2rpp)
   H+ [periplasm] + D-Carnitine [periplasm] <=> H+ [cytosol] + D-Carnitine [cytosol]
   Genes: Avin_24920

223. D-carnitine transport via ABC system (periplasm) (CRNDabcpp)
   D-Carnitine [periplasm] + ATP [cytosol] + H2O [cytosol] => H+ [cytosol] + ADP [cytosol] + Phosphate [cytosol] + D-Carnitine [cytosol]
   Genes: Avin_50610

224. D-carnitine transport via diffusion (extracellular to periplasm) (CRNDtex)
   D-Carnitine [extracellular space] <=> D-Carnitine [periplasm]
   Genes: Avin_09190 or Avin_16650 or Avin_22010 or Avin_26940 or Avin_27200 or Avin_33610 or Avin_41140 or Avin_50210 or Avin_50270 or Avin_51360 or Avin_10930 or Avin_51430 or Avin_51630

225. L-carnitine transport via ABC system (periplasm) (CRNabcpp)
   ATP [cytosol] + L-Carnitine [periplasm] + H2O [cytosol] => H+ [cytosol] + ADP [cytosol] + Phosphate [cytosol] + L-Carnitine [cytosol]
   Genes: Avin_50610

226. Deoxyinosine transport via diffusion (extracellular to periplasm) (DINStex)
   Deoxyinosine [extracellular space] <=> Deoxyinosine [periplasm]
   Genes: Avin_09190 or Avin_16650 or Avin_22010 or Avin_26940 or Avin_27200 or Avin_33610 or Avin_41140 or Avin_50210 or Avin_50270 or Avin_51360 or Avin_10930 or Avin_51430 or Avin_51630

227. Deoxyinosine transport in via proton symport (periplasm) (DINSt2pp)
   Deoxyinosine [periplasm] + H+ [periplasm] => H+ [cytosol] + Deoxyinosine [cytosol]
   Genes: Avin_23770 or Avin_17440

228. Dimethyl sulfide transport via diffusion (extracellular to periplasm) (DMStex)
   Dimethyl sulfide [extracellular space] <=> Dimethyl sulfide [periplasm]
   Genes: Avin_09190 or Avin_16650 or Avin_22010 or Avin_26940 or Avin_27200 or Avin_33610 or Avin_41140 or Avin_50210 or Avin_50270 or Avin_51360 or Avin_10930 or Avin_51430 or Avin_51630

229. Cytosine transport via diffusion (extracellular to periplasm) (CSNtex)
   Cytosine [extracellular space] <=> Cytosine [periplasm]
   Genes: Avin_29820

230. Cytosine transport in via proton symport (periplasm) (CSNt2pp)
   H+ [periplasm] + Cytosine [periplasm] => H+ [cytosol] + Cytosine [cytosol]
   Genes: Avin_29820

231. Cyanate transport via diffusion (extracellular to periplasm) (CYNTtex)
   Cyanate [extracellular space] <=> Cyanate [periplasm]
   Genes: Avin_09190 or Avin_16650 or Avin_22010 or Avin_26940 or Avin_27200 or Avin_33610 or Avin_41140 or Avin_50210 or Avin_50270 or Avin_51360 or Avin_10930 or Avin_51430 or Avin_51630

232. Cyanate transport via proton symport (periplasm) (CYNTt2pp)
   H+ [periplasm] + Cyanate [periplasm] => H+ [cytosol] + Cyanate [cytosol]

233. Cytidine transport via diffusion (extracellular to periplasm) (CYTDtex)
   Cytidine [extracellular space] <=> Cytidine [periplasm]
   Genes: Avin_09190 or Avin_16650 or Avin_22010 or Avin_26940 or Avin_27200 or Avin_33610 or Avin_41140 or Avin_50210 or Avin_50270 or Avin_51360 or Avin_10930 or Avin_51430 or Avin_51630

234. Cytidine transport in via proton symport (periplasm) (CYTDt2pp_copy1)
   H+ [periplasm] + Cytidine [periplasm] => H+ [cytosol] + Cytidine [cytosol]
   Genes: Avin_17440

235. Decanoate transport via diffusion (extracellular to periplasm) (DCAtex)
   Decanoate (n-C10:0) [extracellular space] <=> Decanoate (n-C10:0) [periplasm]
   Genes: Avin_09190 or Avin_16650 or Avin_22010 or Avin_26940 or Avin_27200 or Avin_33610 or Avin_41140 or Avin_50210 or Avin_50270 or Avin_51360 or Avin_10930 or Avin_51430 or Avin_51630

236. Fatty-acid-CoA ligase (decanoate transport via vectoral Co-A coupling) (FACOAL100t2pp)
   H+ [periplasm] + ATP [cytosol] + CoA [cytosol] + Decanoate (n-C10:0) [periplasm] => H+ [cytosol] + Diphosphate [cytosol] + Decanoyl-CoA (n-C10:0CoA) [cytosol] + AMP [cytosol]
   Genes: Avin_30140

237. Deoxycytidine transport via diffusion (extracellular to periplasm) (DCYTtex)
   Deoxycytidine [extracellular space] <=> Deoxycytidine [periplasm]
   Genes: Avin_17440

238. Deoxycytidine transport in via proton symport (periplasm) (DCYTt2pp)
   Deoxycytidine [periplasm] + H+ [periplasm] => H+ [cytosol] + Deoxycytidine [cytosol]
   Genes: Avin_17440 or Avin_23770

239. Deoxyguanosine transport via diffusion (extracellular to periplasm) (DGSNtex)
   Deoxyguanosine [extracellular space] <=> Deoxyguanosine [periplasm]
   Genes: Avin_09190 or Avin_16650 or Avin_22010 or Avin_26940 or Avin_27200 or Avin_33610 or Avin_41140 or Avin_50210 or Avin_50270 or Avin_51360 or Avin_10930 or Avin_51430 or Avin_51630

240. Deoxyguanosine transport in via proton symport (periplasm) (DGSNt2pp)
   H+ [periplasm] + Deoxyguanosine [periplasm] => H+ [cytosol] + Deoxyguanosine [cytosol]
   Genes: Avin_23770 or Avin_17440

241. Lactose transport via diffusion (extracellular to periplasm) (LCTStex)
   Lactose [extracellular space] <=> Lactose [periplasm]
   Genes: Avin_09190 or Avin_16650 or Avin_22010 or Avin_26940 or Avin_27200 or Avin_33610 or Avin_41140 or Avin_50210 or Avin_50270 or Avin_51360 or Avin_10930 or Avin_51430 or Avin_51630

242. Lactose transport via proton symport (periplasm) (LCTStpp)
   H+ [periplasm] + Lactose [periplasm] => H+ [cytosol] + Lactose [cytosol]
   Genes: Avin_27130 or Avin_51420

243. L-lysine transport via diffusion (extracellular to periplasm) (LYStex)
   L-Lysine [extracellular space] <=> L-Lysine [periplasm]
   Genes: Avin_09190 or Avin_16650 or Avin_22010 or Avin_26940 or Avin_27200 or Avin_33610 or Avin_41140 or Avin_50210 or Avin_50270 or Avin_51360 or Avin_10930 or Avin_51430 or Avin_51630

244. Lysine/Cadaverine antiporter (periplasm) (CADVtpp)
   H+ [periplasm] + 1,5-Diaminopentane [cytosol] + L-Lysine [periplasm] => H+ [cytosol] + 1,5-Diaminopentane [periplasm] + L-Lysine [cytosol]
   Genes: Avin_38450

245. L-lysine transport out via proton antiport (cytoplasm to periplasm) (LYSt3pp)
   H+ [periplasm] + L-Lysine [cytosol] => H+ [cytosol] + L-Lysine [periplasm]
   Genes: Avin_26510

246. L-lysine transport via ABC system (periplasm) (LYSabcpp), EC 3.6.3.21
   ATP [cytosol] + H2O [cytosol] + L-Lysine [periplasm] => H+ [cytosol] + ADP [cytosol] + Phosphate [cytosol] + L-Lysine [cytosol]
   Genes: Avin_21470

247. L-Lyxose transport via diffusion (extracellular to periplasm) (LYXtex)
   L-Lyxose [extracellular space] <=> L-Lyxose [periplasm]
   Genes: Avin_09190 or Avin_16650 or Avin_22010 or Avin_26940 or Avin_27200 or Avin_33610 or Avin_41140 or Avin_50210 or Avin_50270 or Avin_51360 or Avin_10930 or Avin_51430 or Avin_51630

248. L-Lyxose transport via proton symport (periplasm) (LYXt2pp)
   H+ [periplasm] + L-Lyxose [periplasm] => H+ [cytosol] + L-Lyxose [cytosol]
   Genes: Avin_09150

249. D-mannose transport via diffusion (extracellular to periplasm) (MANtex)
   D-Mannose [extracellular space] <=> D-Mannose [periplasm]
   Genes: Avin_09190 or Avin_16650 or Avin_22010 or Avin_26940 or Avin_27200 or Avin_33610 or Avin_41140 or Avin_50210 or Avin_50270 or Avin_51360 or Avin_10930 or Avin_51430 or Avin_51630

250. D-mannose transport via PEP:Pyr PTS (periplasm) (MANptspp)
   Phosphoenolpyruvate [cytosol] + D-Mannose [periplasm] => D-Mannose 6-phosphate [cytosol] + Pyruvate [cytosol]
   Genes: Avin_12750 and Avin_12190 and Avin_12210 and Avin_12770

251. Mannose 6-phosphate transport via diffusion (extracellular to periplasm) (MAN6Ptex)
   D-Mannose 6-phosphate [extracellular space] <=> D-Mannose 6-phosphate [periplasm]
   Genes: Avin_09190 or Avin_16650 or Avin_22010 or Avin_26940 or Avin_27200 or Avin_33610 or Avin_41140 or Avin_50210 or Avin_50270 or Avin_51360 or Avin_10930 or Avin_51430 or Avin_51630

252. Mannose-6-phosphate transport via phosphate antiport (periplasm) (MAN6Pt6_2pp)
   D-Mannose 6-phosphate [periplasm] + 2 Phosphate [cytosol] => D-Mannose 6-phosphate [cytosol] + 2 Phosphate [periplasm]
   Genes: Avin_51290

253. Melibiose transport via diffusion (extracellular to periplasm) (MELIBtex)
   Melibiose [extracellular space] <=> Melibiose [periplasm]
   Genes: Avin_09190 or Avin_16650 or Avin_22010 or Avin_26940 or Avin_27200 or Avin_33610 or Avin_41140 or Avin_50210 or Avin_50270 or Avin_51360 or Avin_10930 or Avin_51430 or Avin_51630

254. Melibiose transport in via symport (periplasm) (MELIBt2pp)
   H+ [periplasm] + Melibiose [periplasm] => H+ [cytosol] + Melibiose [cytosol]
   Genes: Avin_51420 or Avin_27130

255. Dimethyl sulfoxide transport via diffusion (extracellular to periplasm) (DMSOtex)
   Dimethyl sulfoxide [extracellular space] <=> Dimethyl sulfoxide [periplasm]
   Genes: Avin_09190 or Avin_16650 or Avin_22010 or Avin_26940 or Avin_27200 or Avin_33610 or Avin_41140 or Avin_50210 or Avin_50270 or Avin_51360 or Avin_10930 or Avin_51430 or Avin_51630

256. Dimethyl sulfoxide transport via diffusion (periplasm) (DMSOtpp)
   Dimethyl sulfoxide [periplasm] <=> Dimethyl sulfoxide [cytosol]

257. Deoxyuridine transport via diffusion (extracellular to periplasm) (DURItex)
   Deoxyuridine [extracellular space] <=> Deoxyuridine [periplasm]
   Genes: Avin_17440

258. Deoxyuridine transport in via proton symport (periplasm) (DURIt2pp)
   H+ [periplasm] + Deoxyuridine [periplasm] => H+ [cytosol] + Deoxyuridine [cytosol]
   Genes: Avin_17440 or Avin_23770

259. D-fructose transport via diffusion (extracellular to periplasm) (FRUtex)
   D-Fructose [extracellular space] <=> D-Fructose [periplasm]
   Genes: Avin_09190 or Avin_16650 or Avin_22010 or Avin_26940 or Avin_27200 or Avin_33610 or Avin_41140 or Avin_50210 or Avin_50270 or Avin_51360 or Avin_10930 or Avin_51430 or Avin_51630

260. D-fructose transport via PEP:Pyr PTS (periplasm) (FRUptspp)
   Phosphoenolpyruvate [cytosol] + D-Fructose [periplasm] => D-Fructose 1-phosphate [cytosol] + Pyruvate [cytosol]
   Genes: Avin_12210 and Avin_12190

261. Fructose transport via PEP:Pyr PTS (f6p generating) (periplasm) (FRUpts2pp)
   Phosphoenolpyruvate [cytosol] + D-Fructose [periplasm] => D-Fructose 6-phosphate [cytosol] + Pyruvate [cytosol]
   Genes: Avin_12750 and Avin_12190 and Avin_12210 and Avin_12770

262. L-fucose transport via diffusion (extracellular to periplasm) (FUCtex)
   L-Fucose [extracellular space] <=> L-Fucose [periplasm]
   Genes: Avin_09190 or Avin_16650 or Avin_22010 or Avin_26940 or Avin_27200 or Avin_33610 or Avin_41140 or Avin_50210 or Avin_50270 or Avin_51360 or Avin_10930 or Avin_51430 or Avin_51630

263. L-fucose transport via proton symport (periplasm) (FUCtpp)
   H+ [periplasm] + L-Fucose [periplasm] <=> H+ [cytosol] + L-Fucose [cytosol]
   Genes: Avin_03600 or Avin_04150 or Avin_17660

264. Fumarate transport via diffusion (extracellular to periplasm) (FUMtex)
   Fumarate [extracellular space] <=> Fumarate [periplasm]
   Genes: Avin_27180 or Avin_34880

265. Fumarate transport via proton symport (2 H) (periplasm) (FUMt2_2pp)
   Fumarate [periplasm] + 2 H+ [periplasm] => 2 H+ [cytosol] + Fumarate [cytosol]
   Genes: Avin_18040 or (Avin_03630 and Avin_03650 and Avin_03680 and Avin_18010)

266. NMN transport via diffusion (extracellular to periplasm) (NMNtex)
   NMN [extracellular space] <=> NMN [periplasm]
   Genes: Avin_09190 or Avin_16650 or Avin_22010 or Avin_26940 or Avin_27200 or Avin_33610 or Avin_41140 or Avin_50210 or Avin_50270 or Avin_51360 or Avin_10930 or Avin_51430 or Avin_51630

267. NMN transport via NMN glycohydrolase (periplasm) (NMNt7pp), EC 3.2.2.14
   NMN [periplasm] + H2O [cytosol] => H+ [cytosol] + Alpha-D-Ribose 5-phosphate [cytosol] + Nicotinamide [cytosol]

268. NMN permease (periplasm) (NMNPtpp)
   NMN [periplasm] => NMN [cytosol]

269. Nitrite transport via diffusion (extracellular to periplasm) (NO2tex)
   Nitrite [extracellular space] <=> Nitrite [periplasm]
   Genes: Avin_09190 or Avin_16650 or Avin_22010 or Avin_26940 or Avin_27200 or Avin_33610 or Avin_41140 or Avin_50210 or Avin_50270 or Avin_51360 or Avin_10930 or Avin_51430 or Avin_51630

270. Nitrite transport in via proton symport, reversible (periplasm) (NO2t2rpp)
   H+ [periplasm] + Nitrite [periplasm] <=> H+ [cytosol] + Nitrite [cytosol]
   Genes: Avin_23390

271. Nitrate transport in via nitrite antiport (periplasm) (NO3t7pp)
   Nitrate [periplasm] + Nitrite [cytosol] => Nitrite [periplasm] + Nitrate [cytosol]
   Genes: Avin_23390

272. GDP transport via diffusion (extracellular to periplasm) (GDPtex)
   GDP [extracellular space] <=> GDP [periplasm]
   Genes: Avin_09190 or Avin_16650 or Avin_22010 or Avin_26940 or Avin_27200 or Avin_33610 or Avin_41140 or Avin_50210 or Avin_50270 or Avin_51360 or Avin_10930 or Avin_51430 or Avin_51630

273. Trimethylamine N-oxide transport via diffusion (extracellular to periplasm) (TMAOtex)
   Trimethylamine N-oxide [extracellular space] <=> Trimethylamine N-oxide [periplasm]
   Genes: Avin_09190 or Avin_16650 or Avin_22010 or Avin_26940 or Avin_27200 or Avin_33610 or Avin_41140 or Avin_50210 or Avin_50270 or Avin_51360 or Avin_10930 or Avin_51430 or Avin_51630

274. Trehalose transport via diffusion (extracellular to periplasm) (TREtex)
   Trehalose [extracellular space] <=> Trehalose [periplasm]
   Genes: Avin_09190 or Avin_16650 or Avin_22010 or Avin_26940 or Avin_27200 or Avin_33610 or Avin_41140 or Avin_50210 or Avin_50270 or Avin_51360 or Avin_10930 or Avin_51430 or Avin_51630

275. Trehalose transport via PEP:Pyr PTS (periplasm) (TREptspp), EC 2.7.1.69
   Phosphoenolpyruvate [cytosol] + Trehalose [periplasm] => Alpha,alpha'-Trehalose 6-phosphate [cytosol] + Pyruvate [cytosol]
   Genes: Avin_12750 and Avin_12190 and Avin_12210 and Avin_12770

276. Thiosulfate transport via diffusion (extracellular to periplasm) (TSULtex)
   Thiosulfate [extracellular space] <=> Thiosulfate [periplasm]
   Genes: Avin_09190 or Avin_16650 or Avin_22010 or Avin_26940 or Avin_27200 or Avin_33610 or Avin_41140 or Avin_50210 or Avin_50270 or Avin_51360 or Avin_10930 or Avin_51430 or Avin_51630

277. Thiosulfate transport via ABC system (periplasm) (TSULabcpp), EC 3.6.3.25
   ATP [cytosol] + H2O [cytosol] + Thiosulfate [periplasm] => H+ [cytosol] + ADP [cytosol] + Phosphate [cytosol] + Thiosulfate [cytosol]
   Genes: (Avin_31740 and Avin_07290) or Avin_21300 or Avin_21470 or Avin_21610 or Avin_21980 or Avin_22550 or Avin_29410 or Avin_30480 or Avin_30910 or Avin_31130 or Avin_31750 or Avin_44540 or (Avin_48750 and Avin_31730 and Avin_30540) or Avin_31720 or Avin_07290 or (Avin_48750 and Avin_30540) or (Avin_31720 and Avin_31730 and Avin_31740)

278. Uracil transport via diffusion (extracellular to periplasm) (URAtex)
   Uracil [extracellular space] <=> Uracil [periplasm]
   Genes: Avin_09190 or Avin_16650 or Avin_22010 or Avin_26940 or Avin_27200 or Avin_33610 or Avin_41140 or Avin_50210 or Avin_50270 or Avin_51360 or Avin_10930 or Avin_51430 or Avin_51630

279. Uracil transport in via proton symport (periplasm) (URAt2pp)
   H+ [periplasm] + Uracil [periplasm] => H+ [cytosol] + Uracil [cytosol]
   Genes: Avin_23770

280. Urea transport via diffusion (extracellular to periplasm) (UREAtex)
   Urea [extracellular space] <=> Urea [periplasm]
   Genes: Avin_09190 or Avin_16650 or Avin_22010 or Avin_26940 or Avin_27200 or Avin_33610 or Avin_41140 or Avin_50210 or Avin_50270 or Avin_51360 or Avin_10930 or Avin_51430 or Avin_51630

281. Urea transport via facilitate diffusion (periplasm) (UREAtpp)
   Urea [periplasm] <=> Urea [cytosol]
   Genes: Avin_45700

282. Uridine transport via diffusion (extracellular to periplasm) (URItex)
   Uridine [extracellular space] <=> Uridine [periplasm]
   Genes: Avin_17440

283. Uridine transport in via proton symport (periplasm) (URIt2pp_copy1)
   Uridine [periplasm] + H+ [periplasm] => H+ [cytosol] + Uridine [cytosol]
   Genes: Avin_17440

284. Xanthine transport via diffusion (extracellular to periplasm) (XANtex)
   Xanthine [extracellular space] <=> Xanthine [periplasm]
   Genes: Avin_09190 or Avin_16650 or Avin_22010 or Avin_26940 or Avin_27200 or Avin_33610 or Avin_41140 or Avin_50210 or Avin_50270 or Avin_51360 or Avin_10930 or Avin_51430 or Avin_51630

285. Xanthine transport in via proton symport (periplasm) (XANt2pp)
   H+ [periplasm] + Xanthine [periplasm] => H+ [cytosol] + Xanthine [cytosol]
   Genes: Avin_29700

286. D-xylose transport via diffusion (extracellular to periplasm) (XYLtex)
   D-Xylose [extracellular space] <=> D-Xylose [periplasm]
   Genes: Avin_09190 or Avin_16650 or Avin_22010 or Avin_26940 or Avin_27200 or Avin_33610 or Avin_41140 or Avin_50210 or Avin_50270 or Avin_51360 or Avin_10930 or Avin_51430 or Avin_51630

287. D-xylose transport in via proton symport (periplasm) (XYLt2pp)
   H+ [periplasm] + D-Xylose [periplasm] => H+ [cytosol] + D-Xylose [cytosol]
   Genes: Avin_50070

288. D-xylose transport via ABC system (periplasm) (XYLabcpp)
   ATP [cytosol] + D-Xylose [periplasm] + H2O [cytosol] => H+ [cytosol] + ADP [cytosol] + Phosphate [cytosol] + D-Xylose [cytosol]
   Genes: Avin_04030 or Avin_37920 or Avin_49230 or Avin_50320 or Avin_51630 or (Avin_22090 and Avin_22100 and Avin_50300 and Avin_50310)

289. 4-aminobutyrate transport via diffusion (extracellular to periplasm) (ABUTtex)
   4-Aminobutanoate [extracellular space] <=> 4-Aminobutanoate [periplasm]
   Genes: Avin_09190 or Avin_16650 or Avin_22010 or Avin_26940 or Avin_27200 or Avin_33610 or Avin_41140 or Avin_50210 or Avin_50270 or Avin_51360 or Avin_10930 or Avin_51430 or Avin_51630

290. 4-aminobutyrate transport in via proton symport (periplasm) (ABUTt2pp)
   H+ [periplasm] + 4-Aminobutanoate [periplasm] => H+ [cytosol] + 4-Aminobutanoate [cytosol]

291. 4-aminobutyrate/glutamate antiport (periplasm) (GLUABUTt7pp)
   4-Aminobutanoate [cytosol] + L-Glutamate [periplasm] <=> 4-Aminobutanoate [periplasm] + L-Glutamate [cytosol]
   Genes: Avin_46670

292. L-glutamate transport via proton symport, reversible (periplasm) (GLUt2rpp)
   H+ [periplasm] + L-Glutamate [periplasm] <=> H+ [cytosol] + L-Glutamate [cytosol]
   Genes: Avin_31210

293. Lipid A transport via ABC system (periplasm) (LIPAabcpp)
   KDO(2)-lipid (A) [cytosol] + ATP [cytosol] + H2O [cytosol] => H+ [cytosol] + ADP [cytosol] + Phosphate [cytosol] + KDO(2)-lipid (A) [periplasm]
   Genes: Avin_44710

294. Lipid A transport via ABC system (periplasm to extracellular) (LIPAabctex)
   KDO(2)-lipid (A) [periplasm] + ATP [cytosol] + H2O [cytosol] => H+ [cytosol] + ADP [cytosol] + Phosphate [cytosol] + KDO(2)-lipid (A) [extracellular space]
   Genes: Avin_08990 and Avin_11670 and Avin_11680 and Avin_12800 and Avin_12810 and Avin_12820 and Avin_46800

295. Lipid (cold) A transport via ABC system (periplasm) (LIPACabcpp)
   ATP [cytosol] + H2O [cytosol] + Cold adapted KDO(2)-lipid (A) [cytosol] => H+ [cytosol] + ADP [cytosol] + Cold adapted KDO(2)-lipid (A) [periplasm] + Phosphate [cytosol]
   Genes: Avin_44710

296. Cold lipid A transport via ABC system (periplasm to extracellular) (CLIPAabctex)
   Cold adapted KDO(2)-lipid (A) [periplasm] + ATP [cytosol] + H2O [cytosol] => H+ [cytosol] + ADP [cytosol] + Phosphate [cytosol] + Cold adapted KDO(2)-lipid (A) [extracellular space]
   Genes: Avin_08990 and Avin_11670 and Avin_11680 and Avin_12800 and Avin_12810 and Avin_12820 and Avin_46800

297. Aerobactin secretion (to periplasm) (ARBTNtpp)
   H+ [periplasm] + Aerobactin minus Fe3 [cytosol] => H+ [cytosol] + Aerobactin minus Fe3 [periplasm]

298. Aerobactin secretion (to extracellular) (ARBTNtex)
   Aerobactin minus Fe3 [periplasm] + H+ [periplasm] => Aerobactin minus Fe3 [extracellular space] + H+ [cytosol]

299. 23cAMP transport via diffusion (extracellular to periplasm) (23CAMPtex)
   2',3'-Cyclic AMP [extracellular space] <=> 2',3'-Cyclic AMP [periplasm]
   Genes: Avin_09190 or Avin_16650 or Avin_22010 or Avin_26940 or Avin_27200 or Avin_33610 or Avin_41140 or Avin_50210 or Avin_50270 or Avin_51360 or Avin_10930 or Avin_51430 or Avin_51630

300. 23cCMP transport via diffusion (extracellular to periplasm) (23CCMPtex)
   2',3'-Cyclic CMP [extracellular space] <=> 2',3'-Cyclic CMP [periplasm]
   Genes: Avin_09190 or Avin_16650 or Avin_22010 or Avin_26940 or Avin_27200 or Avin_33610 or Avin_41140 or Avin_50210 or Avin_50270 or Avin_51360 or Avin_10930 or Avin_51430 or Avin_51630

301. 23cUMP transport via diffusion (extracellular to periplasm) (23CUMPtex)
   2',3'-Cyclic UMP [extracellular space] <=> 2',3'-Cyclic UMP [periplasm]
   Genes: Avin_09190 or Avin_16650 or Avin_22010 or Avin_26940 or Avin_27200 or Avin_33610 or Avin_41140 or Avin_50210 or Avin_50270 or Avin_51360 or Avin_10930 or Avin_51430 or Avin_51630

302. 23cGMP transport via diffusion (extracellular to periplasm) (23CGMPtex)
   2',3'-Cyclic GMP [extracellular space] <=> 2',3'-Cyclic GMP [periplasm]
   Genes: Avin_09190 or Avin_16650 or Avin_22010 or Avin_26940 or Avin_27200 or Avin_33610 or Avin_41140 or Avin_50210 or Avin_50270 or Avin_51360 or Avin_10930 or Avin_51430 or Avin_51630

303. 3AMP transport via diffusion (extracellular to periplasm) (3AMPtex)
   3 AMP [extracellular space] <=> 3 AMP [periplasm]
   Genes: Avin_09190 or Avin_16650 or Avin_22010 or Avin_26940 or Avin_27200 or Avin_33610 or Avin_41140 or Avin_50210 or Avin_50270 or Avin_51360 or Avin_10930 or Avin_51430 or Avin_51630

304. 3CMP transport via diffusion (extracellular to periplasm) (3CMPtex)
   3 CMP [extracellular space] <=> 3 CMP [periplasm]
   Genes: Avin_09190 or Avin_16650 or Avin_22010 or Avin_26940 or Avin_27200 or Avin_33610 or Avin_41140 or Avin_50210 or Avin_50270 or Avin_51360 or Avin_10930 or Avin_51430 or Avin_51630